# Phosphoribosylformylglycinamidine synthase subunit PurL (gene PURL, UniProt Q6A6C0, HMDBP13463); also called FGAM synthase, Formylglycinamide ribonucleotide amidotransferase subunit II, Glutamine amidotransferase PurL, Phosphoribosylformylglycinamidine synthase subunit II, FGAR amidotransferase II, FGAR-AT II

Organism: Cutibacterium acnes KPA171202
EC: 6.3.5.3
Specific function: Part of the phosphoribosylformylglycinamidine synthase complex involved in the purines biosynthetic pathway. Catalyzes the ATP-dependent conversion of formylglycinamide ribonucleotide (FGAR) and glutamine to yield formylglycinamidine ribonucleotide (FGAM) and glutamate. The FGAM synthase complex is composed of three subunits. PurQ produces an ammonia molecule by converting glutamine to glutamate. PurL transfers the ammonia molecule to FGAR to form FGAM in an ATP-dependent manner. PurS interacts with PurQ and PurL and is thought to assist in the transfer of the ammonia molecule from PurQ to PurL.
Domains: AIRS (PF00586), AIRS_C (PF02769), FGAR-AT_linker (PF18072)

## Pathways
Biosynthesis of secondary metabolites (map01110); IMP biosynthesis via de novo pathway; Purine metabolism (map00230)

## Associated metabolites
Acetamidine

## Gene Ontology
Biological process: 'de novo' IMP biosynthetic process
Cellular component: cytoplasm
Molecular function: magnesium ion binding; ATP binding; phosphoribosylformylglycinamidine synthase activity

## References
PMID 15286373